N-(15Z-tetracosenoyl)-sphing-4-enine + H2O = (15Z)-tetracosenoate + sphing-4-enine
Rhea reaction RHEA:41267

Left side:
- N-(15Z-tetracosenoyl)-sphing-4-enine [N-(15Z)-tetracosenoylsphingosine]: CHEBI:74450; formula C42H81NO3, charge 0; SMILES CCCCCCCC/C=C\CCCCCCCCCCCCCC(=O)N[C@@H](CO)[C@H](O)/C=C/CCCCCCCCCCCCC
- H2O [water]: CHEBI:15377; formula H2O, charge 0; SMILES O
Right side:
- (15Z)-tetracosenoate: CHEBI:32392; formula C24H45O2, charge -1; SMILES CCCCCCCC/C=C\CCCCCCCCCCCCCC(=O)[O-]
- sphing-4-enine [sphingosine(1+)]: CHEBI:57756; formula C18H38NO2, charge 1; SMILES CCCCCCCCCCCCC/C=C/[C@@H](O)[C@@H]([NH3+])CO
Reaction SMILES (left to right): CCCCCCCC/C=C\CCCCCCCCCCCCCC(=O)N[C@@H](CO)[C@H](O)/C=C/CCCCCCCCCCCCC.[H]O[H]>>CCCCCCCC/C=C\CCCCCCCCCCCCCC(=O)[O-].CCCCCCCCCCCCC/C=C/[C@@H](O)[C@@H]([NH3+])CO
Status: approved, chemically balanced.
Gene Ontology function: GO:0017040 N-acylsphingosine amidohydrolase activity
Specific form of: an N-acylsphing-4-enine + H2O = sphing-4-enine + a fatty acid (RHEA:20856)

Enzymes curated in Swiss-Prot (9 proteins, 5 organisms):
- Homo sapiens (Human): ACER2, Alkaline ceramidase 2 (Q5QJU3; physiological direction left-to-right; experimental; PMID:16940153, PMID:20089856); ACER1, Alkaline ceramidase 1 (Q8TDN7; physiological direction left-to-right; experimental; PMID:17713573); ASAH2, Neutral ceramidase (Q9NR71; physiological direction right-to-left; by similarity)
- Mus musculus (Mouse): Acer1, Alkaline ceramidase 1 (Q8R4X1; physiological direction left-to-right; experimental; PMID:29056331); Acer2, Alkaline ceramidase 2 (Q8VD53; physiological direction left-to-right; by similarity); Asah2, Neutral ceramidase (Q9JHE3; physiological direction right-to-left; by similarity)
- Mycobacterium tuberculosis (strain ATCC 25618 / H37Rv): Rv0669c, Neutral ceramidase (O06769; experimental; PMID:20139604)
- Rattus norvegicus (Rat): Asah2, Neutral ceramidase (Q91XT9; physiological direction right-to-left; experimental; PMID:11278489)
- Danio rerio (Zebrafish) (Brachydanio rerio): acer1, Alkaline ceramidase 1 (Q568I2; physiological direction left-to-right; by similarity)

Literature: PMID:17713573, PMID:11278489, PMID:20139604, PMID:16940153
